picropodophyllin
Homo sapiens, Comparative Toxicogenomics Database, MeSH C415032

Picropodophyllin results in decreased expression of protein:
- BIRC5, MCL1 (PMID 16166596)

Picropodophyllin results in decreased activity of protein:
- CDK1, IGF1R (PMID 16166596)

Picropodophyllin results in decreased phosphorylation of protein:
- MAPK1, MAPK3 (PMID 16166596)

Interactions in context:
- picropodophyllin inhibits the reaction [Cadmium Chloride results in increased cleavage of AKT1 protein] (PMID 25118938)
- [picropodophyllin results in decreased activity of IGF1R protein] inhibits the reaction [Cadmium Chloride results in decreased activity of FOXO3 protein] (PMID 23673518)
- [picropodophyllin results in decreased activity of IGF1R protein] inhibits the reaction [Cadmium Chloride results in increased phosphorylation of FOXO3 protein] (PMID 23673518)
- picropodophyllin inhibits the reaction [Cadmium Chloride results in increased expression of HIF1A protein] (PMID 28302721)
- picropodophyllin inhibits the reaction [[perfluorooctanoic acid co-treated with perfluorooctane sulfonic acid co-treated with Dichlorodiphenyl Dichloroethylene co-treated with 2,4,5,2',4',5'-hexachlorobiphenyl co-treated with Hexachlorobenzene] results in increased activity of MMP2 protein] (PMID 33571556)
- picropodophyllin inhibits the reaction [Cadmium Chloride results in increased cleavage of NOTCH1 protein] (PMID 25118938)
- picropodophyllin inhibits the reaction [pregna-4,17-diene-3,16-dione results in decreased activity of NR1H4 protein] (PMID 25257666)
- picropodophyllin inhibits the reaction [Cadmium Chloride results in increased phosphorylation of RPS6KB1 protein] (PMID 28302721)

Effects on cell and tissue processes:
- picropodophyllin inhibits the reaction [INS protein results in increased cell population proliferation], in MCF-7 Cells (PMID 27884723)
- picropodophyllin inhibits the reaction [Insulin Glargine results in increased cell population proliferation], in MCF-7 Cells (PMID 27884723)
- picropodophyllin affects the reaction [INS protein results in increased cellular response to DNA damage stimulus], in Breast, Cell Line (PMID 27884723)
- picropodophyllin inhibits the reaction [INS protein results in increased cellular response to DNA damage stimulus], in MCF-7 Cells (PMID 27884723)
- picropodophyllin inhibits the reaction [Insulin Glargine results in increased cellular response to DNA damage stimulus], in MCF-7 Cells (PMID 27884723)
